Relations of Homo sapiens AFAP1L1 in Comparative Toxicogenomics Database, through Pathway Commons
Pathway Commons computed the links between genes from records about chemicals. Many just mean that two genes share a chemical or a treatment in the cited papers.

AFAP1L1 has its expression controlled by NOG [PMID 27188386]; PPARA [PMID 19710929]; TGFB1 [PMID 30165855].
AFAP1L1 is affected by 17beta-estradiol [PMID 30165855]; 2,2',5,5'-tetrachlorobiphenyl [PMID 36804509]; Aflatoxin B2 alpha [PMID 30157460]; BKM120 [PMID 36139627]; FR900359 [PMID 37730182]; N(alpha)-methyl-L-tryptophan [PMID 31054353]; aflatoxin B1 [PMID 22100608, 30157460]; benzo[a]pyrene [PMID 27901495, 30157460]; bis(2-ethylhexyl) phthalate [PMID 31163220]; bisphenol A [PMID 27685785, 33376534]; butanal [PMID 26079696]; cisplatin [PMID 27392435]; cyclosporin A [PMID 20106945]; dexamethasone [PMID 25047013]; dorsomorphin [PMID 27188386]; doxorubicin [PMID 29803840]; folic acid [PMID 21867686]; methylarsonous acid [PMID 24625837]; nickel atom [PMID 25583101]; panobinostat [PMID 26272509, 27188386]; paracetamol [PMID 29067470]; pentanal [PMID 26079696]; phenylmercury acetate [PMID 26272509, 27188386]; pirinixic acid [PMID 19710929]; potassium chromate [PMID 22714537].
AFAP1L1 is affected by silicon dioxide [PMID 25895662]; silver molecular entity [PMID 29703973]; sodium arsenite [PMID 29301061]; sotorasib [PMID 36139627]; sunitinib [PMID 31533062]; thimerosal [PMID 27188386]; trametinib [PMID 36139627]; trichostatin A [PMID 24935251, 26272509]; triclosan [PMID 30510588]; valproic acid [PMID 19101580, 23179753, 24383497, 24935251, 25979313, 26272509 and 3 more].